Possible Homo sapiens genes, matched automatically to the figure's text: MFN2, FIS1, OPA1
Possible Mus musculus genes, matched automatically to the figure's text: Mfn2, Fis1, Opa1

Caption: The effects of doxorubicin on cardiac mitochondrial dynamics and mitochondrial function. Doxorubicin inhibits mitochondrial fusion proteins (MFN1, MFN2 and OPA1) and promotes mitochondrial fission by increasing DRP1 phosphorylation. Doxorubicin undergoes redox cycling and generation of ROS. ROS, in turn, induces lipid peroxidation at cellular membrane and targets subcellular organelle causing mitochondrial DNA damage and decreases mitochondrial transmembrane potential. Doxorubicin inhibits electron transport chain proteins subunit I, II, IV and induces mPTP opening which initiates apoptotic signalling pathway. In addition, doxorubicin binds to topoisomerase IIβ in the nucleus causing DNA double‐stranded breaks and induces apoptosis. Dox, Doxorubicin; MDA, Malondialdehyde; mPTP, mitochondrial permeability transition pore; mtDNA, Mitochondrial DNA; ROS, Reactive oxygen species; ΔΨm, Mitochondrial transmembrane potential
Paper: Effects of doxorubicin‐induced cardiotoxicity on cardiac mitochondrial dynamics and mitochondrial function: Insights for future interventions. Nichanan Osataphan, et al. J Cell Mol Med. 2020 Jun;24(12):6534-6557. PMC7299722, F1
Pathway figure: Effects of doxorubicin on cardiac mitochondrial dynamics and mitochondrial function
